iEK1008: Fructose and mannose metabolism
Organism: Mycobacterium tuberculosis H37Rv
7 reactions and 8 genes.

reaction | equation | compartment | EC | gene rule | PMID
L-fuculose 1-phosphate aldolase | L-Fuculose 1-phosphate <=> Dihydroxyacetone phosphate + L-Lactaldehyde | cytosol | 4.1.2.17 | fucA [Rv0727c] | -
Mannose 1 phosphate guanylyltransferase | GTP + H+ + D-Mannose 1-phosphate => GDP-D-mannose + Diphosphate | cytosol | 2.7.7.13 | manB [Rv3264c] | -
GDP-D-mannose dehydratase | GDP-D-mannose => GDP-4-dehydro-6-deoxy-D-mannose + H2O | cytosol | 4.2.1.47 | gca [Rv0112] or gmdA [Rv1511] | -
GDP-L-fucose synthase | GDP-4-dehydro-6-deoxy-D-mannose + H+ + NADPH => GDP-L-fucose + NADP+ | cytosol | 1.1.1.271 | epiA [Rv1512] | -
Mannose-1-phosphate guanylyltransferase (GDP) | GDP + H+ + D-Mannose 1-phosphate => GDP-D-mannose + Phosphate | cytosol | 2.7.7.22 | manB [Rv3264c] | -
Phosphomannomutase | D-Mannose 1-phosphate <=> D-Mannose 6-phosphate | cytosol | 5.4.2.8 | pmmA [Rv3257c] or pmmB [Rv3308] | -
Mannose-6-phosphate isomerase | D-Mannose 6-phosphate <=> D-Fructose 6-phosphate | cytosol | 5.3.1.8 | manA [Rv3255c] | -